Type: protein
Organism: Homo sapiens

Targets:
- [this protein] up-regulates Endocytosis (phenotype) (indirect). PMID 17257598
- [this protein] up-regulates Receptor_mediated_ endocytosis (phenotype) (indirect). PMID 17257598
- [this protein] up-regulates the activity of PTK2 by binding. PMID 28348210

Regulator: MYO1E
Identifier: Q12965
Protein name: Unconventional myosin-Ie